hsa-miR-372-5p
Homo sapiens, miRTarBase

Content: experimentally tested microRNA to target interactions; genes are those of the organism named

Repressed targets with strong evidence (1):
- NEK7 (NIMA related kinase 7): Luciferase reporter assay, RNA-seq, qRT-PCR; PMID 34080953

Weak evidence from HITS-CLIP, PMID 19536157 (26):
ADAMTS17, B4GALNT3, BKGD, CDK13, CRAMP1, FBXO31, HMBOX1, KCNK5, KCNS2, KLHL36, LYRM7, MOGAT1, NDUFV3, OLR1, PDP2, PHF7, PKDREJ, RIMBP2, RPF2, SIRPB2, SYDE2, TRABD2A, TRIM66, USF3, WDR76,
WIPF2

Weak evidence from HITS-CLIP, PMID 23313552 (31):
- BACE2 (beta-secretase 2)
- C5AR2 (complement C5a receptor 2)
- CDC73 (cell division cycle 73)
- CENPL (centromere protein L)
- CLPB (ClpB family mitochondrial disaggregase)
- COX18 (cytochrome c oxidase assembly factor COX18)
- ENAH (ENAH actin regulator)
- EXOSC2 (exosome component 2)
- FNBP1 (formin binding protein 1)
- GABPB1 (GA binding protein transcription factor subunit beta 1)
- HAS2 (hyaluronan synthase 2)
- HEATR5A (HEAT repeat containing 5A)
- KLHL27 (kelch like family member 27)
- LARS1 (leucyl-tRNA synthetase 1)
- LYZ (lysozyme)
- MAST3 (microtubule associated serine/threonine kinase 3)
- MCM10 (minichromosome maintenance 10 replication initiation factor)
- MITF (melanocyte inducing transcription factor)
- MXRA7 (matrix remodeling associated 7)
- NAA30 (N-alpha-acetyltransferase 30, NatC catalytic subunit)
- NIP7 (nucleolar pre-rRNA processing protein NIP7)
- ORC1 (origin recognition complex subunit 1)
- PLA2G2C (phospholipase A2 group IIC)
- SGSM2 (small G protein signaling modulator 2)
- SUGP1 (SURP and G-patch domain containing 1)
- TMEM184C (transmembrane protein 184C)
- TNFRSF13C (TNF receptor superfamily member 13C)
- TRPM7 (transient receptor potential cation channel subfamily M member 7)
- TSPAN6 (tetraspanin 6)
- VMA12 (vacuolar ATPase assembly factor VMA12)
- ZNF174 (zinc finger protein 174)

Weak evidence from HITS-CLIP, PMID 23706177 (1):
CPM

Weak evidence from HITS-CLIP, PMID 23824327 (146):
UQCRB, PAICS, SHMT1, SLC28A1, CFAP418, C1orf210, SRCAP, ARPC2, RAB9B, LIPG, TMEM154, INTS7, YIPF4, RPL37, TGIF1, FGF5, PKP1, CYCS, TRMT10C, TFDP2, ZNF576, PARP2, CHCHD5, SMS, PLEKHG3,
ZSWIM1, KLHDC8A, WDR31, CCS, SHE, MYADM, DUOX2, KLHL25, PAK4, SMAD2, ELAVL4, SIM2, SGTB, FAM117B, TTC31, ENSA, MPV17L, FREM2, CHST6, RAD51, SLC4A1, BORCS5, GCLM, VLDLR, ZNF321P,
CHAF1B, SLC35E2A, CASTOR2, TRIB1, SPC24, WDR5B, CYTIP, HAPSTR1, SLC24A4, DHODH, DEFB105B, ANAPC16, ZNF554, DEFB105A, ZBED1, SLCO3A1, ZBTB7A, ATIC, UTP6, COQ7, RABGAP1L, TLN1, JRKL, MMAB, SPIRE2,
PRR11, NUDT3, LRPAP1, FPR2, TIPE1, TTPAL, STOML1, ZNF445, FEM1B, PHLDA3, OSTF1, CMBL, SP4, DCLK3, EIF4E, PTGDR2, GOLGA3, RRAGC, CCDC121, PIGO, C22orf39, RPL3L, ATXN3, LZIC, ZFP14,
DLEU1, PHAX, YME1L1, CWF19L1, TMEM132B, PSMD1, CCN6, EHD4, CHRM3, BCL2L15, SLC19A3, PIK3C2A, DRC2, FAM9B, FAXC, GLTP, DFFA, CD3D, NDUFB5, BCLAF3, EMCN, ZNF426, SKI, ARHGEF39, MYOZ3,
UTP20, ATF7IP2, SGSM1, HIF1AN, FBXL2, TM4SF20, RHCG, DCUN1D2, AAK1, CARHSP1, NFKBID, GJD3, ATP5F1A, KIF1B, NPHP1, RAB13, RSBN1L, SORBS2, ZNF285, DDX19B, ZNF34

Weak evidence from HITS-CLIP, PMID 24906430 (3):
- SPRYD4 (SPRY domain containing 4)
- ANGPT4 (angiopoietin 4)
- TANGO2 (transport and golgi organization 2 homolog)

Weak evidence from HITS-CLIP, PMID 27418678 (6):
GNPTAB, OTULIN, POFUT4, TLCD5, TRPS1, ZNF446

Weak evidence from PAR-CLIP, PMID 20371350 (10):
C11orf24 CEBPB DCAF17 FZD1 KLHL15 PLEKHA1 SINHCAF STAT2 TMPO TUBB2A

Weak evidence from PAR-CLIP, PMID 21572407 (18):
- TNRC6A (trinucleotide repeat containing adaptor 6A)
- CSE1L (chromosome segregation 1 like)
- ITGA2 (integrin subunit alpha 2)
- ACVR1B (activin A receptor type 1B)
- DCTN6 (dynactin subunit 6)
- ERCC1 (ERCC excision repair 1, endonuclease non-catalytic subunit)
- ZNF860 (zinc finger protein 860)
- GAPVD1 (GTPase activating protein and VPS9 domains 1)
- CFAP97D1 (CFAP97 domain containing 1)
- ELAVL2 (ELAV like RNA binding protein 2)
- NFATC2IP (nuclear factor of activated T cells 2 interacting protein)
- ZNF24 (zinc finger protein 24)
- VPS37A (VPS37A subunit of ESCRT-I)
- BAMBI (BMP and activin membrane bound inhibitor)
- RNF115 (ring finger protein 115)
- QTRT2 (queuine tRNA-ribosyltransferase accessory subunit 2)
- LAMC1 (laminin subunit gamma 1)
- IKZF3 (IKAROS family zinc finger 3)

Weak evidence from PAR-CLIP, PMID 22012620 (30):
CDK6, CNGB1, CYP20A1, DCDC2, DNTTIP2, DROSHA, ERI1, FAR2, FJX1, H3C6, HES2, HOOK3, IFRD1, KLF2, LPP, LSM8, MAP7, MCM4, MELK, OMD, PARP15, POU5F1B, RAD23B, RNF20, SEC14L5,
SULT1B1, SUZ12, TXNDC16, UCHL3, ZNF878

Weak evidence from PAR-CLIP, PMID 22100165 (6):
ADH5, CACNG8, POFUT3, PTPRN2, S1PR2, TOM1L2

Weak evidence from PAR-CLIP, PMID 22291592 (7):
- TECPR1 (tectonin beta-propeller repeat containing 1)
- GOLGA6L4 (golgin A6 family like 4)
- OXGR1 (oxoglutarate receptor 1)
- POLR1F (RNA polymerase I subunit F)
- PRXL2C (peroxiredoxin like 2C)
- CLCN6 (Cl-/H+ antiporter 6)
- GOLGA6L10 (golgin A6 family like 10)

Weak evidence from PAR-CLIP, PMID 23446348 (5):
ASH2L, GUCD1, SLC38A9, ZNF223, NAA50

Weak evidence from PAR-CLIP, PMID 23592263 (2):
- CREBL2 (cAMP responsive element binding protein like 2)
- HNRNPF (heterogeneous nuclear ribonucleoprotein F)

Weak evidence from PAR-CLIP, PMID 24398324 (1):
- RPL37A (ribosomal protein L37a)

Weak evidence from PAR-CLIP, PMID 26701625 (6):
BCL2L1, UHMK1, GPRC5A, CCSER2, MON2, AGTRAP

Weak evidence from PAR-CLIP, PMID 27292025 (30):
SUGT1, GEMIN6, VWCE, TMEM65, CAMLG, PXMP4, RBM23, PDF, TSPEAR-AS2, ZNF487, ZNF157, VHL, TOR1B, WT1, ZNF451, RHD, FBXO47, OCIAD2, SYNJ2BP, DBNL, SCYL3, MTHFD1, RNF44, STMP1, FOXJ3,
HMGN2, INTS13, PPFIBP1, IFT54, RTCB
